Drug: Jizusoippokyodaio
KEGG drug D10044

Properties:
* Component: Forsythia fruit, Atractylodes lancea rhizome, Cnidium rhizome, Saposhnikovia root, Lonicera leaf and stem, Schizonepeta spike, Glycyrrhiza, Safflower

Efficacy:
* Antidiarrheal, Anti-inflammatory

Classification:
* Risk category of Japanese OTC drugs > Second-class OTC drugs > TCM formulas > Jizusoippokyodaio
* Traditional Chinese Medicine in Japan > Formulas > Formulas for pus discharge > Formulas for pus discharge

Cross-references:
* PubChem: 135626764
